Organism: Pseudomonas aeruginosa (strain UCBPP-PA14)

Sub-pathway: AMP from IMP
Step 1 of 2: Adenylosuccinate synthetase, gene purA (PA14_65230), UniProt Q02F80, EC 6.3.4.4
  IMP + L-aspartate + GTP = N(6)-(1,2-dicarboxyethyl)-AMP + GDP + phosphate + 2 H(+) [RHEA:15753]
  Cofactors: Mg(2+)
  Location: Cytoplasm
  Evidence for the pathway: by sequence model

Pathway: AMP biosynthesis via de novo pathway (purine metabolism) in Pseudomonas aeruginosa (strain UCBPP-PA14).
